Nup98 (MGI:MGI:109404)
GO-CAM causal activity model. Organism: Mus musculus.

Other statements:
- Nup98 (located in nucleus) [direct assay: PMID 15615787]